Identification and Roles of miR-29b-1-3p and miR29a-3p-Regulated and Non-Regulated lncRNAs in Endocrine-Sensitive and Resistant Breast Cancer Cells
Identification and Roles of miR-29b-1-3p and miR29a-3p-Regulated and Non-Regulated lncRNAs in Endocrine-Sensitive and Resistant Breast Cancer Cells. Penn Muluhngwi, et al. Cancers (Basel). 2021 Jul;13(14):3530. PMC8307416, F5

Pathway Map: development: YAP/TAZ-mediated co-regulation of transcription. The lncRNA UCA1 was upregulated by miR-29b-1/a in MCF-7 and LCC9 cells. Image is from MetaCore analysis.

Text mining of the figure suggests these Homo sapiens genes: ID2, ID3, STK3, UCA1, TBX5, CTNNB1, SMAD1, SMAD2, SMAD4, EDNRA, SMAD3, TRIR, SOX2, PART1, RUNX2, KLF5, PAX3, PML, ITGB2, GATA3, FOXM1, NANOG, CCND1
